MC-6063
KEGG compound C11069

Properties
- Formula: C14H9ClFNO5
- Exact mass: 325.0153
- Mol weight: 325.6764

Cross-references
- PubChem: 13251
- ChEBI: 6615
- NIKKAJI: J1.619.720C
